Reduced plastocyanin (cpd12239) in ModelSEED biochemistry

formula CuR, charge 1, mass 0.0

Synonyms: reduced [plastocyanin]

KEGG C03025

Formed in:
- Plastoquinol-1 + 2 Oxidized plastocyanin <=> 2 H+ + Plastoquinone + 2 Reduced plastocyanin (rxn06495, EC 1.10.99.1)
- Plastoquinol-1 + 2 Oxidized plastocyanin <=> 2 H+ + 2 Reduced plastocyanin + Plastoquinone-1 (rxn11995, EC 1.10.9.1)
- 2 Oxidized plastocyanin + Plastoquinol-9 <=> 2 H+ + Plastoquinone A + 2 Reduced plastocyanin (rxn12059, EC 1.10.9.1)
- 2 Oxidized plastocyanin + Plastoquinol <=> 2 H+ + Plastoquinone + 2 Reduced plastocyanin (rxn39426)
- 2 H+ [inside] + 2 Oxidized plastocyanin [inside] + a plastoquinol [inside] <=> 4 H+ [outside] + 2 Reduced plastocyanin [inside] + a plastoquinone [inside] (rxn49458)
Consumed in:
- Oxidizedferredoxin + hn + Reduced plastocyanin <=> Reducedferredoxin + Oxidized plastocyanin (rxn16384, EC 1.97.1.12)
- Reduced plastocyanin + Sulfur-Acceptors + oxidized [2Fe-2S]-[ferredoxin] <=> Oxidized plastocyanin + reduced [2Fe-2S]-[ferredoxin] (rxn49956)